SgvM, SAM-dependent C-methyltransferase (MITE MITE9999999; uniprot R9UTR3, genpept AGN74875.1)

Organism: Streptomyces griseoviridis
Cluster: griseoviridin, fijimycin A (MIBiG BGC0000459)
Cofactors: SAM, Zn
Methylates C-3 of the α-keto acid 4-methyl-2-oxovalerate; the product is transaminated to (R)-3-methyl-L-leucine, a building block of viridogrisein. SgvM shows high promiscuity and can modify a variety of 2-oxo acids

Reaction 1: methylation. C-methylation of C-3 of 4-methyl-2-oxovalerate to give (3R)-3,4-dimethyl-2-oxopentanoate
  CC(C)CC(=O)C(=O)O => CC(C)C(C)C(=O)C(=O)O (3,4-dimethyl-2-oxopentanoate; the precursor of (R)-3-methyl-L-leucine after transamination) [intermediate]
  O=C(O)C(=O)Cc1ccccc1 => CC(C(=O)C(=O)O)c1ccccc1 (Conversion of non-natural substrate phenylpyruvate into 3-methylphenylpyruvate)
  reaction SMARTS: [#6:1]-[#6:2](-[#6:4](-[#8:6])=[#8:5])=[#8:3]>>[#6:1](-[#6])-[#6:2](-[#6:4](-[#8:6])=[#8:5])=[#8:3]
  evidence: In vitro assay; doi:10.1002/anie.201609375, doi:10.1002/cbic.202400258

References: doi:10.1002/anie.201609375, doi:10.1002/cbic.202400258, doi:10.1038/s41467-023-40980-w, doi:10.1002/cbic.201200584